Pathway figure: Simplified model of the nutrient-sensing network in Drosophila and its pharmacological targets
Paper: Pharmacology of Aging: Drosophila as a Tool to Validate Drug Targets for Healthy Lifespan. Eliano dos Santos, et al. Aging Biol. 2024 Sep 22;2(1). PMC7616647, F3
Text mining of the figure suggests these Homo sapiens genes: CRP, CSRP1, PPIAP10, AVPR2, TLE7, PIK3CA, PIK3CB, PIK3CD, PIK3CG, PIK3R3, PIK3R4, PIK3R5, PIK3R6, PIK3R1, PIK3R2, KRAS, HRAS, NRAS, ATP8A2, CRTC1, AKT1, AKT2, AKT3, MAP2K7, MAP2K1, MAP2K2, ULK1, ERVW-4, RPS6KB1, APRT, MFAP1, WDTC1, EPHB2, MAPK1, MAPK3, PRKAA1, PRKAA2, FOXO1, FOXO3, FOXO4, FOXO6

Caption: (1) The target of rapamycin (TOR) signaling pathway is activated in an amino acid-rich environment. Activated TOR complex 1 (TORC1) phosphorylates S6 kinase (S6K) and inhibits autophagy-related 1 (Atg1), promoting protein translation and inhibiting autophagy, respectively. (2) The insulin/insulin-like growth factor signaling (IIS) pathway is activated when one of the eight Drosophila insulin-like peptides (dILPs) binds to their sole receptor, Drosophila insulin receptor (dInR). Downstream of the insulin receptor substrate CHICO, activation of the PI3K/protein kinase B (Akt) phosphorylation cascade inhibits the transcription factor dFOXO, as well as the fly GSK3 ortholog Shaggy (Sgg), which in turn inhibits CncC, the fly ortholog of the prolongevity transcription factor NRF2. The Ras-Erk pathway is also activated downstream of CHICO, ultimately leading to the inhibition of the transcription factor Anterior open (Aop). (3) Under low-energy conditions, detected by an increase in the ratio of the adenosine nucleotides AMP and ADP to ATP, the kinase AMPK is activated and phosphorylates dFOXO at a different site. (4) Metformin induces upregulation of a bacterial transcriptional regulator, cAMP receptor protein (CRP), resulting in the production of the metabolite agmatine, which exerts prolongevity effects on the host
